MNXR164791: reaction in the MetaNetX namespace

Reaction: 4alpha, 14alpha-dimethyl ergosta-8,25(27)-dienol + CO2 = H(+) + 4beta-carboxycyclolaudenol
Mass and charge balanced.
Compounds:
- 4alpha, 14alpha-dimethyl ergosta-8,25(27)-dienol (MNXM114458; metacycM:CPD-14889), C30H50O, charge 0, SMILES C=C(C)[C@@H](C)CC[C@@H](C)[C@H]1CC[C@@]2(C)C3=C(CC[C@]12C)[C@@]1(C)CC[C@H](O)[C@@H](C)[C@@H]1CC3
- CO2 (MNXM13; chebi:16526), CO2, charge 0, SMILES O=C=O
- H(+) (MNXM1; mnx:PROTON), H, charge 1, SMILES [H+]
- 4beta-carboxycyclolaudenol (MNXM819359; metacycM:CPD-22098), C31H49O3, charge -1, SMILES C=C(C)[C@@H](C)CC[C@@H](C)[C@H]1CC[C@@]2(C)[C@@H]3CC[C@H]4[C@@](C)(C(=O)[O-])[C@@H](O)CC[C@@]45C[C@@]35CC[C@]12C
EC numbers: 4.4.1

The same reaction in each source database:
- MetaCyc RXN-20411: 4beta-carboxycyclolaudenol + H+ => 4alpha, 14alpha-dimethyl ergosta-8,25(27)-dienol + CO2
